# Benzhydrocodone hydrochloride (USAN)
KEGG drug D10692

Properties
- Formula: C25H25NO4. HCl
- Exact mass: 439.1550
- Mol weight: 439.93

Efficacy
- Analgesic, Opioid receptor agonist

Targets
- OPRM1

Pathways of the targets
- Neuroactive ligand-receptor interaction (hsa04080)
- Morphine addiction (hsa05032)

Metabolism
- Enzyme: CYP2D6, CYP3A4

Class
- Metabolizing enzyme substrate
- DG01644  CYP2D6 substrate
- DG01633  CYP3A/CYP3A4 substrate
- DG02913  CYP3A4 substrate

Classification
- Drug groups > Metabolizing enzyme substrate > DG01644  CYP2D6 substrate > DG01850  Benzhydrocodone
- Drug groups > Metabolizing enzyme substrate > DG01633  CYP3A/CYP3A4 substrate > DG02913  CYP3A4 substrate > DG01850  Benzhydrocodone
- Target-based classification of drugs > G Protein-coupled receptors > Rhodopsin family > Opioid > OPRM1
- Drug metabolizing enzymes and transporters [br08309.html] > Drug metabolizing enzymes

Comment
- Active form of prodrug: Hydrocodone
- Chemical structure group: DG01850
- Product (mixture): D11628<US>

Cross-references
- CAS: 1379679-42-1
- PubChem: 254741653
